MNXR163748: eriodictyol,[reduced NADPH---hemoprotein reductase]:oxygen oxidoreductase (luteolin-forming)

Reaction: luteolin + [Oxidized NADPH---hemoprotein reductase] + 2 H2O = (S)-eriodictyol + [Reduced NADPH---hemoprotein reductase] + O2
Not balanced or not checked.
EC numbers: 1.14.19.76 (flavone synthase II)

The same reaction in each source database:
- KEGG R12279 (eriodictyol,[reduced NADPH---hemoprotein reductase]:oxygen oxidoreductase (luteolin-forming)): Eriodictyol + [Reduced NADPH---hemoprotein reductase] + Oxygen <=> Luteolin + [Oxidized NADPH---hemoprotein reductase] + 2 H2O
